One subsystem of Oliveira2022 - GSM Model of the Xylella fastidiosa’s_iMS508 (BioModels MODEL2205020002), a genome-scale metabolic model of Xylella fastidiosa: 9 reactions and 4 genes.

1. (5aS)-5,5a-Dihydrophenazine-1,6-dicarboxylate<=>5,10-Dihydrophenazine-1,6-dicarboxylate
   (5aS)-5,5a-Dihydrophenazine-1,6-dicarboxylate <=> 5,10-Dihydrophenazine-1,6-dicarboxylate  (cytoplasmic)

2. 5,10-Dihydrophenazine-1,6-dicarboxylate+Oxygen<=>Phenazine-1,6-dicarboxylicacid+Hydrogenperoxide
   Oxygen + 5,10-Dihydrophenazine-1,6-dicarboxylate <=> Hydrogen peroxide + Phenazine-1,6-dicarboxylic acid  (cytoplasmic)

3. (10aS)-10,10a-Dihydrophenazine-1-carboxylate<=>5,10-Dihydrophenazine-1-carboxylate
   (10aS)-10,10a-Dihydrophenazine-1-carboxylate <=> 5,10-Dihydrophenazine-1-carboxylate  (cytoplasmic)

4. 5,10-Dihydrophenazine-1-carboxylate+Oxygen<=>Phenazine-1-carboxylate+Hydrogenperoxide
   Oxygen + 5,10-Dihydrophenazine-1-carboxylate <=> Hydrogen peroxide + Phenazine-1-carboxylate  (cytoplasmic)

5. (1R,6R)-1,4,5,5a,6,9-Hexahydrophenazine-1,6-dicarboxylate+Oxygen<=>(1R,10aS)-1,4,10,10a-Tetrahydrophenazine-1-carboxylate+Hydrogenperoxide+CO2
   Oxygen + (1R,6R)-1,4,5,5a,6,9-Hexahydrophenazine-1,6-dicarboxylate <=> CO2 + Hydrogen peroxide + (1R,10aS)-1,4,10,10a-Tetrahydrophenazine-1-carboxylate  (cytoplasmic)

6. (1R,10aS)-1,4,10,10a-Tetrahydrophenazine-1-carboxylate<=>(1R)-1,4,5,10-Tetrahydrophenazine-1-carboxylate
   (1R,10aS)-1,4,10,10a-Tetrahydrophenazine-1-carboxylate <=> (1R)-1,4,5,10-Tetrahydrophenazine-1-carboxylate  (cytoplasmic)

7. (1R)-1,4,5,10-Tetrahydrophenazine-1-carboxylate+Oxygen<=>5,10-Dihydrophenazine+Hydrogenperoxide+CO2
   (1R)-1,4,5,10-Tetrahydrophenazine-1-carboxylate + Oxygen <=> CO2 + 5,10-Dihydrophenazine + Hydrogen peroxide  (cytoplasmic)

8. 5,10-Dihydrophenazine+Oxygen<=>Phenazine+Hydrogenperoxide
   Oxygen + 5,10-Dihydrophenazine <=> Hydrogen peroxide + Phenazine  (cytoplasmic)

9. Chorismate+L-Glutamine=>Anthranilate+Pyruvate+L-Glutamate, EC 4.1.3.27
   L-Glutamine + Chorismate => Anthranilate + L-Glutamate + Pyruvate  (cytoplasmic)
   Genes: (B9J09_RS00925 and B9J09_RS00920) or (B9J09_RS05105 and B9J09_RS00920) or (B9J09_RS05105 and B9J09_RS05110) or (B9J09_RS00925 and B9J09_RS05110)

Genes: B9J09_RS00925, B9J09_RS00920, B9J09_RS05105, B9J09_RS05110

Subsystem: Phenazine biosynthesis